Organisms with evidence: Ephedra gerardiana
Source: PlantCyc 17.0

Reactions in order:
1. L-phenylalanine => trans-cinnamate + ammonium (EC 4.3.1.25, 4.3.1.24)
   enzyme: phenylalanine ammonia lyase [Arabidopsis thaliana], encoded by PAL1 (AT2G37040); evidence: PMID 7888622
2. trans-cinnamate + NAD+ + H2O => benzoate + acetate + NADH + H+
   no enzyme is linked to this step in the database
3. benzoate + pyruvate => 1-phenyl-1,2-propanedione + CO2
   no enzyme is linked to this step in the database
4. L-glutamate + 1-phenyl-1,2-propanedione <=> 2-oxoglutarate + (S)-cathinone (EC 2.6.1)
   no enzyme is linked to this step in the database
5. (S)-cathinone + NADH + H+ => (1S,2S)-norpseudoephedrine + NAD+ (EC 1.1.1)
   no enzyme is linked to this step in the database
6. S-adenosyl-L-methionine + (1S,2S)-norpseudoephedrine => (1S,2S)-pseudoephedrine + S-adenosyl-L-homocysteine + H+ (EC 2.1.1)
   no enzyme is linked to this step in the database
7. S-adenosyl-L-methionine + (1S,2S)-pseudoephedrine => S-adenosyl-L-homocysteine + (+)-(1S,2S)-N-methylpseudoephedrine + H+ (EC 2.1.1)
   no enzyme is linked to this step in the database
8. (S)-cathinone + NADH + H+ => (1R,2S)-norephedrine + NAD+ (EC 1.1.1)
   no enzyme is linked to this step in the database
   follows step 4
9. S-adenosyl-L-methionine + (1R,2S)-norephedrine => (1R,2S)-ephedrine + H+ + S-adenosyl-L-homocysteine (EC 2.1.1)
   no enzyme is linked to this step in the database
10. S-adenosyl-L-methionine + (1R,2S)-ephedrine => (1R,2S)-N-methylephedrine + S-adenosyl-L-homocysteine + H+ (EC 2.1.1)
   no enzyme is linked to this step in the database

Genes (1): PAL1

Pathway name: ephedrine biosynthesis

Identifier: PWY-5883
Pathway class: Alkaloid Biosynthesis
Expected taxonomic range: Ephedra

Summary:
Ephedrine and pseudoephedrine are alkaloids produced in the plant genus Ephedra. Ephedrine is used by human beings as a stimulant, appetite suppressant, concentration aid, decongestant and to treat hypotension from such as spinal/epidural anaesthesia. In traditional Chinese medicine, ephedrine has been used in the treatment of asthma. Ephedrine acts on neurotransmission in the brain due to its ability to increase the release of neurotransmitters dopamine and serotonin. The ephedrine biosynthesis pathway was proposed based on radio tracer experiments. No enzyme has been characterized for this pathway.
